MNXR171389: reaction in the MetaNetX namespace

Reaction: H(+) + NADPH + (2S,3R)-dihydrodehydrodiconiferyl alcohol = NADP(+) + (R)-tetrahydrodehydrodiconiferyl alcohol
Mass and charge balanced.

The same reaction in each source database:
- Rhea 59852: (2S,3R)-dihydrodehydrodiconiferyl alcohol + NADPH + H(+) = (R)-tetrahydrodehydrodiconiferyl alcohol + NADP(+)
